Organism: Homo sapiens

Complexes listed under this subunit:
- [this subunit] x2 [PDB; PDB:1ihb, PDB:1mx2, PDB:1mx6, PDB:1mx4]

Subunit: CDKN2C